TauR regulon
Burkholderia xenovorans LB400, RegPrecise 3

Biological process: Taurine utilization
Effector: Taurine
Regulator family: GntR/MocR
Regulator locus tag: Bxe_B0695
Regulog: TauR - Burkholderia
Regulator type: Transcription factor
Size: 8 genes in 3 operons
Method: comparative genomics reconstruction; positions are relative to the first gene's start codon

Regulated operons:
Operon xsc-pta-tauE
  Site: CTGGACTCAG-(13)-CTGGCTCTAC at -327 (score 8.6)
  xsc (Bxe_B0691): Sulfoacetaldehyde acetyltransferase (EC 2.3.3.15)
  pta (Bxe_B0690): Phosphate acetyltransferase (EC 2.3.1.8)
  tauE (Bxe_B0689): Sulfite exporter
Operon tauA-tauB-tauC
  Site: GTGGACTCAA-(13)-CTGGCACTAA at -117 (score 8.1)
  tauA (Bxe_B0694): Taurine-binding periplasmic protein TauA
  tauB (Bxe_B0693): Taurine transport ATP-binding protein TauB
  tauC (Bxe_B0692): Taurine transport system permease protein TauC
Operon tauX-tauY
  Site: CTGCACCAGG-(13)-CTGGACCTAC at -128 (score 8.5)
  tauX (Bxe_B0684): Putative small subunit of taurine dehydrogenase
  tauY (Bxe_B0685): Taurine dehydrogenase, large subunit
